Reaction: Diacylglycerol + CMP-2-aminoethylphosphonate <-> CMP + Diacylglyceryl-2-aminoethylphosphonate (SABIO-RK)